Pathway figure: PI3K/AKT Signaling Tips the Balance of Cytoskeletal Forces for Cancer Progression
Paper: PI3K/AKT Signaling Tips the Balance of Cytoskeletal Forces for Cancer Progression. Shuo Deng, et al. Cancers (Basel). 2022 Apr;14(7):1652. PMC8997157, F3

Caption: PI3K/AKT signaling axis regulates all major classes of cytoskeletal components. The activation of the PI3K/AKT signaling pathway plays key roles in the assembly of nascent actin filaments, polymerization of microtubules, and abundance of intermediate filaments. Collectively, these changes enhance the motility and migratory potential of cancer cells. Image created with BioRender.com (accessed on 14 February 2022).
